Pathway figure: Changes of expression level of genes and proteins involved in the pyruvate metabolism and the PP pathway in P
Paper: Transcriptomics and Proteomics Analyses of the Responses of Propionibacterium acidipropionici to Metabolic and Evolutionary Manipulation. Tingting Liu, et al. Front Microbiol. 2020;11:1564. PMC7438477, F3
Automatic matches of the figure's words to Homo sapiens gene names (unchecked): TAAR1, ALDOB, ALDOA, ALDOC, PIKFYVE, THADA, ENO2, ENO3, ENO1, ENO4, SDHA, FXN, MCAT

Caption: Changes of expression level of genes and proteins involved in the pyruvate metabolism and the PP pathway in P. acidipropionici after combined metabolic and evolutionary engineering.
